L-Arabinono-1,5-lactone (cpd03201) in ModelSEED biochemistry

formula C5H8O5, charge 0, mass 148.0; SMILES O=C1OC[C@H](O)[C@H](O)[C@H]1O; InChIKey XXBSUZSONOQQGK-YVZJFKFKSA-N

Synonyms: L-Arabino-1,5-lactone

KEGG C05405; MetaCyc L-ARABINO-1-5-LACTONE

Formed in:
- NAD + L-Arabinose <=> NADH + H+ + L-Arabinono-1,5-lactone (rxn01288, EC 1.1.1.122)
Consumed in:
- H2O + L-Arabinono-1,5-lactone => H+ + L-Arabinonate (rxn01829, EC 3.1.1.17)